Signed pathway graph from Reactome. Organism: Homo sapiens.

RNA Polymerase I promoter escape complex is a complex of RNA Polymerase I Transcription Initiation complex
RRN3 is released or formed from RNA Polymerase I Transcription Initiation complex

Genes (1): RRN3

Pathway: RNA Polymerase I Promoter Escape